Compound: Dimethyl suberate
KEGG compound C17803
Also called: Octanedioic acid dimethyl

[Properties]
* Formula: C10H18O4
* Exact mass: 202.1205
* Mol weight: 202.25

[Cross-references]
* CAS: 1732-09-8
* PubChem: 96024112
* NIKKAJI: J577K
